NKD2 (NKD inhibitor of Wnt signaling pathway 2)
Homo sapiens, PhosphoSitePlus regulatory sites

Protein type: Cell development/differentiation; Ubiquitin conjugating system
UniProt: Q969F2

Modified sites with a known effect (2):
- S31 phosphorylation: FVASAYAsGRKGAEE | function: molecular association, regulation; intracellular localization | process: signaling pathway regulation | protein binding: NKD2 (induced) | note: regulates ORAI1 localization and Ca2+-NFAT pathway | PMID 34433025
- S223 phosphorylation: SAHVRRPsTDPQPCS | function: protein stabilization | process: signaling pathway regulation | note: promotes cell surface delivery of TGFa, EGFR transactivation, regulates PKA/AKAP12/MMP/NKD2 signaling for TGFa release | PMID 30941853
